Organism: Homo sapiens
Source: DisGeNet, disease

Members (32):
1. ADM, APC, BMPR1A, BRCA1, BRCA2, CDH1, CDKN2A, CHEK2, ENG, EPCAM, ERBB2, FOXO3, GDF15, GREM1, HIC1, MLH1, MSH2, MSH3, MSH6, MUTYH, NTHL1, PMS2, POLD1, POLE, PTEN, PTPN12, SLC26A3, SMAD4, SMAD9, SRC, STK11, TP53

Category: Gastrointestinal Neoplasms